Biochemical process networks of the differentially expressed proteins generated by MetaCore™ software using a transcription regulation algorithm
Proteomic analysis reveals dysregulated cell signaling in ejaculated spermatozoa from infertile men. Luna Samanta, et al. Asian J Androl. 2019 Mar-Apr;21(2):121-130. PMC6413549, Figure 4

The biochemical process networks of the differentially expressed proteins generated by MetaCore™ software using a transcription regulation algorithm. The biochemical process regulation networks were ranked by a value and interpreted in terms of GO. Gene network illustrates proteins and interactions of the differentially expressed proteins. MetaCore™ pathway analysis predicting androgen receptor as the major regulator and pathways involved were; (a) chaperone-mediated stress response; (b) sperm function; (c) proteosomal pathway; and (d) predicted impaired androgen receptor signaling in spermatozoa of infertile patients. GO: gene ontology; F1: least mature stage having the lowest density; F2, F3: intermediate stages; F4: includes the most dense and morphologically mature motile spermatozoa. Full names of abbreviated proteins are presented in Supplementary Information.

Automatic matches of the figure's words to Homo sapiens gene names (unchecked): DNAJA2, TXN, STIP1, DNAJA1, PROX1, DNAJB11, DNAJB1, PSMC4, PSMC3, LPL, DNAJC3, APOA1, PABPC1, ACP1, CALR, PSMC6, ANPEP, YWHAQ, HSPB1, YWHAB, HSPE1
